Dopamine
Macaca mulatta, Comparative Toxicogenomics Database, MeSH D004298

Dopamine results in increased activity of protein:
- TAAR1 (PMID 17234900)
